ModelSEED biochemistry: reactions without an EC number (Published Model) (part 8 of 8)

1253 reactions.

H2O + phosphatidylethanolamine (18:1(9Z)/18:4(5Z,9Z,12Z,15Z)) <=> 1-Acyl-sn-glycero-3-phosphoethanolamine (18:1(9Z)) + coniferonic acid (18:4(5Z,9Z,12Z,15Z))
  phospholipase A2 (18:1(9Z)/18:4(5Z,9Z,12Z,15Z)), rxn35194; not balanced as written (CPDFORMERROR)
H2O + phosphatidylethanolamine (18:2(9Z,12Z)/18:3(5Z,9Z,12Z)) <=> H+ + 1-Acyl-sn-glycero-3-phosphoethanolamine (18:2(9Z,12Z)) + pinolenic acid (18:3(5Z,9Z,12Z))
  phospholipase A2 (18:2(9Z,12Z)/18:3(5Z,12Z,15Z)), rxn35195; not balanced as written (CPDFORMERROR)
H2O + phosphatidylethanolamine (18:0/18:1(9Z)) <=> H+ + Aminoethanol + 1-octadecanoyl,2-(9Z)-octadecenoyl-sn-glycerol 3-phosphate
  phospholipase D (18:0/18:1(9Z)), rxn35196; not balanced as written (CPDFORMERROR)
H2O + phosphatidylethanolamine (18:0/18:2(9Z,12Z)) <=> H+ + Aminoethanol + 1-octadecanoyl,2-(9Z,12Z)-octadecadienoyl-sn-glycerol 3-phosphate
  phospholipase D (18:0/18:2(9Z,12Z)), rxn35197; not balanced as written (CPDFORMERROR)
H2O + phosphatidylethanolamine (18:0/18:3(5Z,9Z,12Z)) <=> H+ + Aminoethanol + 1-octadecanoyl,2-(5Z,9Z,12Z)-octadecatrienoyl-sn-glycerol 3-phosphate
  phospholipase D (18:0/18:3(5Z,12Z,15Z)), rxn35198; not balanced as written (CPDFORMERROR)
H2O + phosphatidylethanolamine (18:0/18:4(5Z,9Z,12Z,15Z)) <=> H+ + Aminoethanol + 1-octadecanoyl,2-(5Z,9Z,12Z,15Z)-octadecatetraenoyl-sn-glycerol 3-phosphate
  phospholipase D (18:0/18:4(5Z,9Z,12Z,15Z)), rxn35199; not balanced as written (CPDFORMERROR)
H2O + phosphatidylethanolamine (18:1(11Z)/18:1(9Z)) <=> H+ + Aminoethanol + 1-(11Z)-octadecenoyl,2-(9Z)-octadecenoyl-sn-glycerol 3-phosphate
  phospholipase D (18:1(11Z)/18:1(9Z)), rxn35200; not balanced as written (CPDFORMERROR)
H2O + phosphatidylethanolamine (18:1(11Z)/18:2(9Z,12Z)) <=> H+ + Aminoethanol + 1-(11Z)-octadecenoyl,2-(9Z,12Z)-octadecadienoyl-sn-glycerol 3-phosphate
  phospholipase D (18:1(11Z)/18:2(9Z,12Z)), rxn35201; not balanced as written (CPDFORMERROR)
H2O + phosphatidylethanolamine (18:1(11Z)/18:3(5Z,9Z,12Z)) <=> H+ + Aminoethanol + 1-(11Z)-octadecenoyl,2-(5Z,9Z,12Z)-octadecatrienoyl-sn-glycerol 3-phosphate
  phospholipase D (18:1(11Z)/18:3(5Z,12Z,15Z)), rxn35202; not balanced as written (CPDFORMERROR)
H2O + phosphatidylethanolamine (18:1(11Z)/18:4(5Z,9Z,12Z,15Z)) <=> H+ + Aminoethanol + 1-(11Z)-octadecenoyl,2-(5Z,9Z,12Z,15Z)-octadecatetraenoyl-sn-glycerol 3-phosphate
  phospholipase D (18:1(11Z)/18:4(5Z,9Z,12Z,15Z)), rxn35203; not balanced as written (CPDFORMERROR)
H2O + phosphatidylethanolamine (18:1(9Z)/18:1(9Z)) <=> H+ + Aminoethanol + 1,2-di-(9Z)-octadecenoyl-sn-glycerol 3-phosphate
  phospholipase D (18:1(9Z)/18:1(9Z)), rxn35204; not balanced as written (CPDFORMERROR)
H2O + phosphatidylethanolamine (18:1(9Z)/18:2(9Z,12Z)) <=> H+ + Aminoethanol + 1-(9Z)-octadecenoyl,2-(9Z,12Z)-octadecadienoyl-sn-glycerol 3-phosphate
  phospholipase D (18:1(9Z)/18:2(9Z,12Z)), rxn35205; not balanced as written (CPDFORMERROR)
H2O + phosphatidylethanolamine (18:1(9Z)/18:3(5Z,9Z,12Z)) <=> H+ + Aminoethanol + 1-(9Z)-octadecenoyl,2-(5Z,9Z,12Z)-octadecatrienoyl-sn-glycerol 3-phosphate
  phospholipase D (18:1(9Z)/18:3(5Z,12Z,15Z)), rxn35206; not balanced as written (CPDFORMERROR)
H2O + phosphatidylethanolamine (18:1(9Z)/18:4(5Z,9Z,12Z,15Z)) <=> H+ + Aminoethanol + 1-(9Z)-octadecenoyl,2-(5Z,9Z,12Z,15Z)-octadecatetraenoyl-sn-glycerol 3-phosphate
  phospholipase D (18:1(9Z)/18:4(5Z,9Z,12Z,15Z)), rxn35207; not balanced as written (CPDFORMERROR)
H2O + phosphatidylethanolamine (18:2(9Z,12Z)/18:3(5Z,9Z,12Z)) <=> H+ + Aminoethanol + 1-(9Z,12Z)-octadecadienoyl,2-(5Z,9Z,12Z)-octadecatrienoyl-sn-glycerol 3-phosphate
  phospholipase D (18:2(9Z,12Z)/18:3(5Z,12Z,15Z)), rxn35208; not balanced as written (CPDFORMERROR)
Glycolate + Oxidizedferredoxin <=> Glyoxalate + 2 H+ + Reducedferredoxin
  Glycolate dehydrogenase, rxn35210
Ethanol + PQQ (Pyrroloquinoline-quinone) oxidized form <=> 2 H+ + Acetaldehyde + PQQ (pyrroloquinoline-quinone) reduced form
  alcohol dehydrogenase, rxn35217; not balanced as written (CPDFORMERROR); obsolete duplicate of rxn34195
PQQ (Pyrroloquinoline-quinone) oxidized form <=> PQQ (pyrroloquinoline-quinone) reduced form
  Pyrroloquinoline-quinone maintenance, rxn35236; not balanced as written (CPDFORMERROR)
GDP-mannose + Asn(-b1)GlcNAc(4-b1)GlcNAc(4-b1)Man[(6-a1)Man[(6-a1)Man(2-a1)Man](3-a1)Man](3-a1)Man(2-a1)Man(2-a1)Man <=> GDP + H+ + Asn(-b1)GlcNAc(4-b1)GlcNAc(4-b1)Man[(6-a1)Man[(6-a1)Man(2-a1)Man](3-a1)Man](3-a1)Man[(6-a1)Man](2-a1)Man(2-a1)Man
  GDP-mannose:glycolipid 1,6-alpha-D-mannosyltransferase (asnglcnacglcnacman(man(manman)man)man(man)manman), rxn35248; not balanced as written (CPDFORMERROR)
H2O + Asn(-b1)GlcNAc(4-b1)GlcNAc(4-b1)Man[(6-a1)Man[(6-a1)Man(2-a1)Man](3-a1)Man(2-a1)Man](3-a1)Man(2-a1)Man(2-a1)Man <=> D-Mannose + Asn(-b1)GlcNAc(4-b1)GlcNAc(4-b1)Man[(6-a1)Man[(6-a1)Man(2-a1)Man](3-a1)Man](3-a1)Man(2-a1)Man(2-a1)Man
  mannosyl-oligosaccharide 1,2-alpha-mannosidase (asnglcnacglcnacman(man(manman)man)manmanman), rxn35249; not balanced as written (CPDFORMERROR)
2 H+ + 13(S)-HPODE => H2O + 13(S)-HODE
  13-HPODE dehydratase, rxn35270; not balanced as written (CI:-2)
O2 + linoleic acid (all cis C18:2) n-6 <=> 13(S)-HPODE
  linoleate 13-lipoxygenase, rxn35271; not balanced as written (CPDFORMERROR)
NADH + O2 + H+ + linoleic acid (all cis C18:2) n-6 <=> 2 H2O + NAD + Gamolenic acid
  linoleoyl-CoA delta6-desaturase, rxn35272; not balanced as written (CPDFORMERROR)
H2O + FAD + CO <=> CO2 + H+ + FADH2
  carbon-monoxide:acceptor oxidoreductase, rxn35273
GDP-mannose + PP-Dol(-a1)GlcNAc(4-b1)GlcNAc <=> GDP + H+ + PP-Dol(-a1)GlcNAc(4-b1)GlcNAc(4-b1)Man
  chitobiosyldiphosphodolichol beta-mannosyltransferase, rxn35285; not balanced as written (CPDFORMERROR)
protein-linked asparagine residue (N-glycosylation site) + PP-Dol(-a1)GlcNAc(4-b1)GlcNAc(4-b1)Man[(6-a1)Man[(6-a1)Man(2-a1)Man](3-a1)Man(2-a1)Man](3-a1)Man(2-a1)Man(2-a1)Man(3-a1)Glc(3-a1)Glc(2-a1)Glc <=> 3 H+ + Dolichyl diphosphate + Asn(-b1)GlcNAc(4-b1)GlcNAc(4-b1)Man[(6-a1)Man[(6-a1)Man(2-a1)Man](3-a1)Man(2-a1)Man](3-a1)Man(2-a1)Man(2-a1)Man(3-a1)Glc(3-a1)Glc(2-a1)Glc
  dolichyl-diphosphooligosaccharide-protein glycotransferase, rxn35286; not balanced as written (CPDFORMERROR)
Dolichyl beta-D-glucosyl phosphate + PP-Dol(-a1)GlcNAc(4-b1)GlcNAc(4-b1)Man[(6-a1)Man[(6-a1)Man(2-a1)Man](3-a1)Man(2-a1)Man](3-a1)Man(2-a1)Man(2-a1)Man <=> H+ + Dolichyl phosphate + PP-Dol(-a1)GlcNAc(4-b1)GlcNAc(4-b1)Man[(6-a1)Man[(6-a1)Man(2-a1)Man](3-a1)Man(2-a1)Man](3-a1)Man(2-a1)Man(2-a1)Man(3-a1)Glc
  alpha-1,3-glucosyltransferase (doldpglcnacglcnacman(man(manman)manman)manmanmanglc), rxn35288; not balanced as written (CPDFORMERROR)
Dolichyl beta-D-glucosyl phosphate + PP-Dol(-a1)GlcNAc(4-b1)GlcNAc(4-b1)Man[(6-a1)Man[(6-a1)Man(2-a1)Man](3-a1)Man(2-a1)Man](3-a1)Man(2-a1)Man(2-a1)Man(3-a1)Glc <=> H+ + Dolichyl phosphate + PP-Dol(-a1)GlcNAc(4-b1)GlcNAc(4-b1)Man[(6-a1)Man[(6-a1)Man(2-a1)Man](3-a1)Man(2-a1)Man](3-a1)Man(2-a1)Man(2-a1)Man(3-a1)Glc(3-a1)Glc
  alpha-1,3-glucosyltransferase (doldpglcnacglcnacman(man(manman)manman)manmanmanglcglc), rxn35289; not balanced as written (CPDFORMERROR)
Dolichyl beta-D-glucosyl phosphate + PP-Dol(-a1)GlcNAc(4-b1)GlcNAc(4-b1)Man[(6-a1)Man[(6-a1)Man(2-a1)Man](3-a1)Man(2-a1)Man](3-a1)Man(2-a1)Man(2-a1)Man(3-a1)Glc(3-a1)Glc <=> H+ + Dolichyl phosphate + PP-Dol(-a1)GlcNAc(4-b1)GlcNAc(4-b1)Man[(6-a1)Man[(6-a1)Man(2-a1)Man](3-a1)Man(2-a1)Man](3-a1)Man(2-a1)Man(2-a1)Man(3-a1)Glc(3-a1)Glc(2-a1)Glc
  alpha-1,2-glucosyltransferase (doldpglcnacglcnacman(man(manman)manman)manmanmanglcglcglc), rxn35290; not balanced as written (CPDFORMERROR)
Dolichyl phosphate D-mannose + PP-Dol(-a1)GlcNAc(4-b1)GlcNAc(4-b1)Man[(6-a1)Man](3-a1)Man(2-a1)Man(2-a1)Man <=> H+ + Dolichyl phosphate + PP-Dol(-a1)GlcNAc(4-b1)GlcNAc(4-b1)Man[(6-a1)Man(3-a1)Man](3-a1)Man(2-a1)Man(2-a1)Man
  dolichyl-phosphate-mannose-glycolipid alpha-mannosyltransferase (doldpglcnacglcnacman(manman)manmanman), rxn35291; not balanced as written (CPDFORMERROR)
Dolichyl phosphate D-mannose + PP-Dol(-a1)GlcNAc(4-b1)GlcNAc(4-b1)Man[(6-a1)Man(3-a1)Man(2-a1)Man](3-a1)Man(2-a1)Man(2-a1)Man <=> H+ + Dolichyl phosphate + PP-Dol(-a1)GlcNAc(4-b1)GlcNAc(4-b1)Man[(6-a1)Man[(6-a1)Man](3-a1)Man(2-a1)Man](3-a1)Man(2-a1)Man(2-a1)Man
  dolichyl-phosphate-mannose-glycolipid alpha-mannosyltransferase (doldpglcnacglcnacman(man(man)manman)manmanman), rxn35292; not balanced as written (CPDFORMERROR)
GDP-mannose + PP-Dol(-a1)GlcNAc(4-b1)GlcNAc(4-b1)Man[(6-a1)Man](3-a1)Man <=> GDP + H+ + PP-Dol(-a1)GlcNAc(4-b1)GlcNAc(4-b1)Man[(6-a1)Man](3-a1)Man(2-a1)Man
  alpha-1,2-mannosyltransferase (doldpglcnacglcnacman(man)manman), rxn35293; not balanced as written (CPDFORMERROR)
GDP-mannose + PP-Dol(-a1)GlcNAc(4-b1)GlcNAc(4-b1)Man[(6-a1)Man](3-a1)Man(2-a1)Man <=> GDP + H+ + PP-Dol(-a1)GlcNAc(4-b1)GlcNAc(4-b1)Man[(6-a1)Man](3-a1)Man(2-a1)Man(2-a1)Man
  alpha-1,2-mannosyltransferase (doldpglcnacglcnacman(man)manmanman), rxn35294; not balanced as written (CPDFORMERROR)
Dolichyl phosphate D-mannose + PP-Dol(-a1)GlcNAc(4-b1)GlcNAc(4-b1)Man[(6-a1)Man(3-a1)Man](3-a1)Man(2-a1)Man(2-a1)Man <=> H+ + Dolichyl phosphate + PP-Dol(-a1)GlcNAc(4-b1)GlcNAc(4-b1)Man[(6-a1)Man(3-a1)Man(2-a1)Man](3-a1)Man(2-a1)Man(2-a1)Man
  alpha-1,2-mannosyltransferase (doldpglcnacglcnacman(manmanman)manmanman), rxn35295; not balanced as written (CPDFORMERROR)
Dolichyl phosphate D-mannose + PP-Dol(-a1)GlcNAc(4-b1)GlcNAc(4-b1)Man[(6-a1)Man[(6-a1)Man](3-a1)Man(2-a1)Man](3-a1)Man(2-a1)Man(2-a1)Man <=> H+ + Dolichyl phosphate + PP-Dol(-a1)GlcNAc(4-b1)GlcNAc(4-b1)Man[(6-a1)Man[(6-a1)Man(2-a1)Man](3-a1)Man(2-a1)Man](3-a1)Man(2-a1)Man(2-a1)Man
  alpha-1,2-mannosyltransferase (doldpglcnacglcnacman(man(manman)manman)manmanman), rxn35296; not balanced as written (CPDFORMERROR)
GDP-mannose + PP-Dol(-a1)GlcNAc(4-b1)GlcNAc(4-b1)Man <=> GDP + H+ + PP-Dol(-a1)GlcNAc(4-b1)GlcNAc(4-b1)Man(3-a1)Man
  alpha-1,3-mannosyltransferase (doldpglcnacglcnacmanman), rxn35297; not balanced as written (CPDFORMERROR)
GDP-mannose + PP-Dol(-a1)GlcNAc(4-b1)GlcNAc(4-b1)Man(3-a1)Man <=> GDP + H+ + PP-Dol(-a1)GlcNAc(4-b1)GlcNAc(4-b1)Man[(6-a1)Man](3-a1)Man
  alpha-1,6-mannosyltransferase (doldpglcnacglcnacman(man)man), rxn35298; not balanced as written (CPDFORMERROR)
UDP-N-acetylglucosamine + 2 H+ + Dolichyl phosphate <=> UMP + PP-Dol(-a1)GlcNAc
  UDP-GlcNAc:dolichyl-phosphate N-acetylglucosaminephosphotransferase, rxn35299; not balanced as written (CPDFORMERROR)
UDP-N-acetylglucosamine + PP-Dol(-a1)GlcNAc <=> UDP + H+ + PP-Dol(-a1)GlcNAc(4-b1)GlcNAc
  UDP-GlcNAc:dolichyl-pyrophosphoryl-GlcNAc GlcNAc transferase, rxn35300; not balanced as written (CPDFORMERROR)
H2O + Asn(-b1)GlcNAc(4-b1)GlcNAc(4-b1)Man[(6-a1)Man[(6-a1)Man(2-a1)Man](3-a1)Man(2-a1)Man](3-a1)Man(2-a1)Man(2-a1)Man(3-a1)Glc(3-a1)Glc(2-a1)Glc <=> alpha-D-Glucose + Asn(-b1)GlcNAc(4-b1)GlcNAc(4-b1)Man[(6-a1)Man[(6-a1)Man(2-a1)Man](3-a1)Man(2-a1)Man](3-a1)Man(2-a1)Man(2-a1)Man(3-a1)Glc(3-a1)Glc
  mannosyl-oligosaccharide glucosidase (asnglcnacglcnacman(man(manman)manman)manmanmanglcglc) (glc-A), rxn35301; not balanced as written (CPDFORMERROR)
H2O + Asn(-b1)GlcNAc(4-b1)GlcNAc(4-b1)Man[(6-a1)Man[(6-a1)Man(2-a1)Man](3-a1)Man(2-a1)Man](3-a1)Man(2-a1)Man(2-a1)Man(3-a1)Glc(3-a1)Glc(2-a1)Glc <=> beta-D-Glucose + Asn(-b1)GlcNAc(4-b1)GlcNAc(4-b1)Man[(6-a1)Man[(6-a1)Man(2-a1)Man](3-a1)Man(2-a1)Man](3-a1)Man(2-a1)Man(2-a1)Man(3-a1)Glc(3-a1)Glc
  mannosyl-oligosaccharide glucosidase (asnglcnacglcnacman(man(manman)manman)manmanmanglcglc) (glc-B), rxn35302; not balanced as written (CPDFORMERROR)
H2O + Asn(-b1)GlcNAc(4-b1)GlcNAc(4-b1)Man[(6-a1)Man[(6-a1)Man(2-a1)Man](3-a1)Man(2-a1)Man](3-a1)Man(2-a1)Man(2-a1)Man(3-a1)Glc(3-a1)Glc <=> alpha-D-Glucose + Asn(-b1)GlcNAc(4-b1)GlcNAc(4-b1)Man[(6-a1)Man[(6-a1)Man(2-a1)Man](3-a1)Man(2-a1)Man](3-a1)Man(2-a1)Man(2-a1)Man(3-a1)Glc
  glucan 1,3-alpha-glucosidase (asnglcnacglcnacman(man(manman)manman)manmanmanglc) (glc-A), rxn35303; not balanced as written (CPDFORMERROR)
H2O + Asn(-b1)GlcNAc(4-b1)GlcNAc(4-b1)Man[(6-a1)Man[(6-a1)Man(2-a1)Man](3-a1)Man(2-a1)Man](3-a1)Man(2-a1)Man(2-a1)Man(3-a1)Glc(3-a1)Glc <=> beta-D-Glucose + Asn(-b1)GlcNAc(4-b1)GlcNAc(4-b1)Man[(6-a1)Man[(6-a1)Man(2-a1)Man](3-a1)Man(2-a1)Man](3-a1)Man(2-a1)Man(2-a1)Man(3-a1)Glc
  glucan 1,3-alpha-glucosidase (asnglcnacglcnacman(man(manman)manman)manmanmanglc) (glc-B), rxn35304; not balanced as written (CPDFORMERROR)
H2O + Asn(-b1)GlcNAc(4-b1)GlcNAc(4-b1)Man[(6-a1)Man[(6-a1)Man(2-a1)Man](3-a1)Man(2-a1)Man](3-a1)Man(2-a1)Man(2-a1)Man(3-a1)Glc <=> alpha-D-Glucose + Asn(-b1)GlcNAc(4-b1)GlcNAc(4-b1)Man[(6-a1)Man[(6-a1)Man(2-a1)Man](3-a1)Man(2-a1)Man](3-a1)Man(2-a1)Man(2-a1)Man
  glucan 1,3-alpha-glucosidase (asnglcnacglcnacman(man(manman)manman)manmanman) (glc-A), rxn35305; not balanced as written (CPDFORMERROR)
H2O + Asn(-b1)GlcNAc(4-b1)GlcNAc(4-b1)Man[(6-a1)Man[(6-a1)Man(2-a1)Man](3-a1)Man(2-a1)Man](3-a1)Man(2-a1)Man(2-a1)Man(3-a1)Glc <=> beta-D-Glucose + Asn(-b1)GlcNAc(4-b1)GlcNAc(4-b1)Man[(6-a1)Man[(6-a1)Man(2-a1)Man](3-a1)Man(2-a1)Man](3-a1)Man(2-a1)Man(2-a1)Man
  glucan 1,3-alpha-glucosidase (asnglcnacglcnacman(man(manman)manman)manmanman) (glc-B), rxn35306; not balanced as written (CPDFORMERROR)
4 H2O + Asn(-b1)GlcNAc(4-b1)GlcNAc(4-b1)Man[(6-a1)Man[(6-a1)Man(2-a1)Man](3-a1)Man(2-a1)Man](3-a1)Man(2-a1)Man(2-a1)Man <=> 4 D-Mannose + Asn(-b1)GlcNAc(4-b1)GlcNAc(4-b1)Man[(6-a1)Man[(6-a1)Man](3-a1)Man](3-a1)Man
  mannosyl-oligosaccharide 1,2-alpha-mannosidase (asnglcnacglcnacman(man(man)man)man), rxn35307; not balanced as written (CPDFORMERROR)
2 H2O + Asn(-b1)GlcNAc(4-b1)GlcNAc(4-b1)Man[(6-a1)Man[(6-a1)Man](3-a1)Man](3-a1)Man <=> 2 D-Mannose + Asn(-b1)GlcNAc(4-b1)GlcNAc(4-b1)Man[(6-a1)Man](3-a1)Man
  mannosyl-oligosaccharide 1,3-1,6-alpha-mannosidase (asnglcnacglcnacman(man)man), rxn35308; not balanced as written (CPDFORMERROR)
3 H2O + 2 NAD + 4-Imidazolone-5-propanoate <=> 2 NADH + NH3 + Formate + 4-Oxoglutaramate
  4-oxoglutaramate generation (non-enzymatic), rxn35320; not balanced as written (CI:-2)
UDP-galactose + Hyp(4-b1)Ara <=> UDP + Hyp(4-b1)Ara(2-a1)Gal
  UDP-galactose:O-glycan 1,2-alpha-D-galactosyltransferase (4hproaragal), rxn35321; not balanced as written (CPDFORMERROR)
UDP-galactose + Hyp(4-b1)Ara(2-b1)Ara <=> UDP + Hyp(4-b1)Ara(2-b1)Ara(2-a1)Gal
  UDP-galactose:O-glycan 1,2-alpha-D-galactosyltransferase (4hproaraaragal), rxn35322; not balanced as written (CPDFORMERROR)
UDP-galactose + Hyp(4-b1)Ara[(2-b1)Ara](3-a1)Gal <=> UDP + Hyp(4-b1)Ara(2-b1)Ara[(2-a1)Gal](3-a1)Gal
  UDP-galactose:O-glycan 1,2-alpha-D-galactosyltransferase (4hproara(aragal)gal), rxn35323; not balanced as written (CPDFORMERROR)
UDP-galactose + Hyp(4-b1)Ara[(2-b1)Ara](3-a1)Gal(2-b1)Ara <=> UDP + Hyp(4-b1)Ara[(2-b1)Ara](3-a1)Gal(2-b1)Ara(2-a1)Gal
  UDP-galactose:O-glycan 1,2-alpha-D-galactosyltransferase (4hproara(ara)galaragal), rxn35324; not balanced as written (CPDFORMERROR)
UDP-galactose + Hyp(4-b1)Ara(2-b1)Ara(2-b1)Ara <=> UDP + Hyp(4-b1)Ara(2-b1)Ara(2-b1)Ara(2-a1)Gal
  UDP-galactose:O-glycan 1,2-alpha-D-galactosyltransferase (4hproaraaraaragal), rxn35325; not balanced as written (CPDFORMERROR)
UDP-galactose + Hyp(4-b1)Ara[(2-b1)Ara](3-a1)Gal(2-b1)Ara <=> UDP + Hyp(4-b1)Ara[(2-b1)Ara(2-a1)Gal](3-a1)Gal(2-b1)Ara
  UDP-galactose:O-glycan 1,2-alpha-D-galactosyltransferase (4hproara(aragal)galara), rxn35326; not balanced as written (CPDFORMERROR)
UDP-galactose + Hyp(4-b1)Ara(2-b1)Ara(2-a1)Gal <=> UDP + Hyp(4-b1)Ara(2-b1)Ara[(2-a1)Gal](3-a1)Gal
  UDP-galactose:O-glycan 1,3-alpha-D-galactosyltransferase (4hproara(aragal)gal), rxn35327; not balanced as written (CPDFORMERROR)
UDP-galactose + Hyp(4-b1)Ara(2-b1)Ara(2-a1)Gal(5-b1)Ara <=> UDP + Hyp(4-b1)Ara[(2-b1)Ara(2-a1)Gal(2-b1)Ara](3-a1)Gal
  UDP-galactose:O-glycan 1,3-alpha-D-galactosyltransferase (4hproara(aragalara)gal), rxn35328; not balanced as written (CPDFORMERROR)
UDP-galactose + Hyp(4-b1)Ara(2-b1)Ara <=> UDP + Hyp(4-b1)Ara[(2-b1)Ara](3-a1)Gal
  UDP-galactose:O-glycan 1,3-alpha-D-galactosyltransferase (4hproara(ara)gal), rxn35330; not balanced as written (CPDFORMERROR)
UDP-galactose + Hyp(4-b1)Ara(2-b1)Ara(2-b1)Ara <=> UDP + Hyp(4-b1)Ara(2-b1)Ara[(2-b1)Ara](3-a1)Gal
  UDP-galactose:O-glycan 1,3-alpha-D-galactosyltransferase (4hproaraara(ara)gal), rxn35331; not balanced as written (CPDFORMERROR)
S-Adenosyl-L-methionine + Hyp(4-b1)Ara(2-b1)Ara(2-a1)Gal(5-b1)Ara <=> S-Adenosyl-homocysteine + H+ + Hyp(4-b1)Ara(2-b1)Ara(2-a1)Gal(5-b1)MeAra
  S-Adenosyl-L-methionine:O-arabinoglycan 3-methyltransferase (4hproaraaragalmeara), rxn35332; not balanced as written (CPDFORMERROR)
UDP-galactose + trans-4-Hydroxy-L-proline <=> UDP + Hyp(4-a1)Gal
  UDP-galactose:hydroxyproline 1,4-alpha-D-galactosyltransferase, rxn35333; not balanced as written (CPDFORMERROR)
UDP-L-arabinose + Hyp(4-b1)Ara <=> UDP + Hyp(4-b1)Ara(2-b1)Ara
  UDP-arabinose:O-glycan 1,2-beta-L-arabinosyltransferase (4hproaraara), rxn35334; not balanced as written (CPDFORMERROR)
UDP-L-arabinose + Hyp(4-b1)Ara(2-b1)Ara[(2-a1)Gal](3-a1)Gal <=> UDP + Hyp(4-b1)Ara[(2-b1)Ara(2-a1)Gal(2-b1)Ara](3-a1)Gal
  UDP-arabinose:O-glycan 1,2-beta-L-arabinosyltransferase (4hproara(aragalara)gal), rxn35335; not balanced as written (CPDFORMERROR)
UDP-L-arabinose + Hyp(4-b1)Ara[(2-b1)Ara](3-a1)Gal <=> UDP + Hyp(4-b1)Ara[(2-b1)Ara](3-a1)Gal(2-b1)Ara
  UDP-arabinose:O-glycan 1,2-beta-L-arabinosyltransferase (4hproara(ara)galara), rxn35336; not balanced as written (CPDFORMERROR)
UDP-L-arabinose + Hyp(4-b1)Ara(2-b1)Ara <=> UDP + Hyp(4-b1)Ara(2-b1)Ara(2-b1)Ara
  UDP-arabinose:O-glycan 1,2-beta-L-arabinosyltransferase (4hproaraaraara), rxn35337; not balanced as written (CPDFORMERROR)
UDP-L-arabinose + Hyp(4-b1)Ara(2-b1)Ara[(2-a1)Gal](3-a1)Gal <=> UDP + Hyp(4-b1)Ara[(2-b1)Ara(2-a1)Gal](3-a1)Gal(2-b1)Ara
  UDP-arabinose:O-glycan 1,2-beta-L-arabinosyltransferase (4hproara(aragal)galara), rxn35338; not balanced as written (CPDFORMERROR)
UDP-L-arabinose + trans-4-Hydroxy-L-proline <=> UDP + Hyp(4-b1)Ara
  UDP-arabinose:hydroxyproline 1,4-beta-L-arabinosyltransferase, rxn35339; not balanced as written (CPDFORMERROR)
UDP-L-arabinose + Hyp(4-b1)Ara(2-b1)Ara(2-a1)Gal <=> UDP + Hyp(4-b1)Ara(2-b1)Ara(2-a1)Gal(5-b1)Ara
  UDP-arabinose:O-glycan 1,5-beta-L-arabinosyltransferase (4hproaraaragalara), rxn35340; not balanced as written (CPDFORMERROR)
S-Adenosyl-L-methionine + Hyp(4-b1)Ara(2-b1)Ara[(2-a1)Gal](3-a1)Gal <=> S-Adenosyl-homocysteine + H+ + Hyp(4-b1)Ara(2-b1)Ara[(2-a1)Gal](3-a1)MeGal
  S-Adenosyl-L-methionine:O-galactoglycan 6-methyltransferase (4hproaraara(gal)megal), rxn35341; not balanced as written (CPDFORMERROR)
S-Adenosyl-L-methionine + Hyp(4-b1)Ara(2-b1)Ara(2-a1)Gal <=> S-Adenosyl-homocysteine + H+ + Hyp(4-b1)Ara(2-b1)Ara(2-a1)MeGal
  S-Adenosyl-L-methionine:O-galactoglycan 6-methyltransferase (4hproaraaramegal), rxn35342; not balanced as written (CPDFORMERROR)
2 Plastocyanin(Cu2+) + reduced plastoquinone <=> 2 Plastocyanin(Cu+) + oxidized plastoquinone
  cytochrome b6/f complex, rxn35363; not balanced as written (CPDFORMERROR)
Oxidizedferredoxin + 2 Plastocyanin(Cu+) + 2 photon (406 to 454 nm, indigo/blue) <=> Reducedferredoxin + 2 Plastocyanin(Cu2+)
  photosystem I (blue light-activated), rxn35365; not balanced as written (CPDFORMERROR)
2 H2O + 4 photon (378 to 482 nm, violet/blue) + 2 oxidized plastoquinone <=> O2 (Dummy metabolite to resolve Type IV path) + 2 reduced plastoquinone
  photosystem II (blue light-activated), rxn35366; not balanced as written (CPDFORMERROR)
Oxidizedferredoxin + 2 Plastocyanin(Cu+) + 2 photon (662 to 691 nm, red) <=> Reducedferredoxin + 2 Plastocyanin(Cu2+)
  photosystem I (red light-activated), rxn35367; not balanced as written (CPDFORMERROR)
2 H2O + 4 photon (659 to 684 nm, red) + 2 oxidized plastoquinone <=> O2 (Dummy metabolite to resolve Type IV path) + 2 reduced plastoquinone
  photosystem II (red light-activated), rxn35368; not balanced as written (CPDFORMERROR)
Fe+3 + Apoferritin <=> Transferrin[Fe(III)]2
  apoferritin Fe3-loading reaction (spontaneous), rxn35375; not balanced as written (CPDFORMERROR)
Geranylgeranyl diphosphate + Chlorophyllide <=> PPi + H+ + geranylgeranyl-Chlorophyllide a
  chlorophyll a synthase (geranylgeranyl), rxn35380; not balanced as written (CPDFORMERROR)
Geranylgeranyl diphosphate + Chlorophyllide b <=> PPi + H+ + geranylgeranyl-Chlorophyllide b
  chlorophyll b synthase (geranylgeranyl), rxn35382; not balanced as written (CPDFORMERROR)
O2 + Chlorophyllide => H2O + Chlorophyllide b
  chlorophyllide a oxidase, rxn35385
NADP + CoproporphyrinogenI <=> NADPH + 5 H+ + Coproporphyrin I
  coproporphyrinogen I oxidase, rxn35386; not balanced as written (CI:4)
6 NADPH + Coproporphyrin III => 6 NADP + CoproporphyrinogenIII
  coproporphyrinogen III oxidase, rxn35387; not balanced as written (CI:-6)
NADPH + H+ + Divinylprotochlorophyllide + photon (417 to 472 nm, indigo/blue) <=> NADP + Divinyl chlorophyllide a
  divinylprotochlorophyllide oxidoreductase (light-dependent, 450 nm), rxn35390; not balanced as written (CPDFORMERROR)
NADPH + H+ + Divinylprotochlorophyllide + photon (608 to 666 nm, orange/red) <=> NADP + Divinyl chlorophyllide a
  divinylprotochlorophyllide oxidoreductase (light-dependent, 648 nm), rxn35391; not balanced as written (CPDFORMERROR)
Transferrin[Fe(II)]2 <=> Fe+2 + Apotransferrin
  release of Fe(II) from transferrin, rxn35393; not balanced as written (CPDFORMERROR)
3 NADPH + 3 H+ + geranylgeranyl-Chlorophyllide a <=> 3 NADP + Chlorophyll a
  geranylgeranyl-chlorophyllide a reductase, rxn35394; not balanced as written (CPDFORMERROR)
3 NADPH + 3 H+ + geranylgeranyl-Chlorophyllide b <=> 3 NADP + Chlorophyll b
  geranylgeranyl-chlorophyllide b reductase, rxn35395; not balanced as written (CPDFORMERROR)
3 NADPH + 3 O2 + Heme + 6 H+ => 3 H2O + 3 NADP + CO + Biliverdin + Fe+2
  heme oxygenase, rxn35399
NADPH + O2 + H+ + Magnesium protoporphyrin IX monomethyl ester <=> H2O + NADP + 13(1)-Hydroxy-Mg-protoporphyrin IX 13-monomethyl ester
  Mg-protoporphyrin IX monomethyl ester (oxidative) cyclase I, rxn35400; not balanced as written (CPDFORMERROR)
S-Adenosyl-L-methionine + Mg-protoporphyrin IX <=> S-Adenosyl-homocysteine + H+ + Magnesium protoporphyrin IX monomethyl ester
  S-adenosyl-L-methionine:Mg-protoporphyrin IX methyltransferase, rxn35403; not balanced as written (CPDFORMERROR)
NADPH + monovinyl protochlorophyllide a + photon (417 to 472 nm, indigo/blue) <=> NADP + Chlorophyllide
  protochlorophyllide oxidoreductase (light-dependent, 450 nm), rxn35405; not balanced as written (CPDFORMERROR)
NADPH + monovinyl protochlorophyllide a + photon (608 to 666 nm, orange/red) <=> NADP + Chlorophyllide
  protochlorophyllide oxidoreductase (light-dependent, 648 nm), rxn35406; not balanced as written (CPDFORMERROR)
H2O + ATP + H+ + monovinyl protochlorophyllide a <=> ADP + Phosphate + Chlorophyllide
  protochlorophyllide reductase (light-independent), rxn35407; not balanced as written (CI:-2)
3 H+ + Pheophorbide a <=> Pyropheophorbide a + methyl formate
  pheophorbide demethoxycarbonylase, rxn35408; not balanced as written (CPDFORMERROR)
NADPH + UroporphyrinogenI <=> NADP + 7 H+ + Uroporphyrin I
  uroporphyrinogen I reductase, rxn35411; not balanced as written (CI:8)
NADP + UroporphyrinogenIII <=> NADPH + 5 H+ + Uroporphyrin III
  uroporphyrinogen III oxidase, rxn35414; not balanced as written (CI:4)
H2O + H+ + Allantoate <=> CO2 + NH3 + Ureidoglycine
  allantoate amidinohydrolase (decarboxylating), rxn35434; not balanced as written (CPDFORMERROR)
3-phosphoadenylylsulfate + L-Tyrosine <=> Adenosine 3-5-bisphosphate + Protein L-tyrosine sulfate
  3'-Phosphoadenylylsulfate:protein-tyrosine O-sulfotransferase, rxn35445; not balanced as written (CPDFORMERROR)
H2O + H+ + Ureidoglycine <=> NH3 + Ureidoglycolate
  ureidoglycine aminohydrolase, rxn35446; not balanced as written (CPDFORMERROR)
H2O + Metarhodopsin <=> 2 H+ + Retinal
  metarhodopsin hydrolase (spontaneous), rxn35461; not balanced as written (MI:R:-1|CI:2)
H2O + all-trans-Retinyl acetate <=> Acetate + H+ + 11-cis-Retinol
  all-trans-retinyl ester isomerohydrolase (acetate-utilizing), rxn35462; not balanced as written (CPDFORMERROR)
Acetyl-CoA + Retinol <=> CoA + all-trans-Retinyl acetate
  acetyl-CoA:retinol O-acyltransferase, rxn35463; not balanced as written (CPDFORMERROR)
NADPH + H+ + Retinol => NADP + 13,14-Dihydroretinol
  retinol saturase, rxn35464
Rhodopsin + 1.6 photon (451 to 526 nm, blue/green) <=> Bathorhodopsin
  rhodopsin photoisomerase (spontaneous, light-requiring), rxn35466; not balanced as written (CPDFORMERROR)
2 H+ + 11-cis-Retinal <=> H2O + Rhodopsin
  rhodopsin retinyltransferase (spontaneous), rxn35467; not balanced as written (MI:R:1|CI:-2)
H2O + 3 O2 + NH3 + Nicotinate ribonucleotide + Dimethylbenzimidazole => Phosphate + 3 Formate + 4 H+ + Riboflavin
  dimethylbenzimidazole-riboflavin conversion, rxn35472
alpha-D-Ribose 5-phosphate => Formate + H+ + 3-4-dihydroxy-2-butanone4-phosphate
  D-ribulose 5-phosphate formate-lyase, rxn35475; dG'0 -18.3 +/- 0.5 kcal/mol (eQuilibrator)
O-Acetyl-L-homoserine + Selenocysteine <=> Acetate + Selenocystathionine
  O-Acetylhomoserine succinate-lyase (adding cysteine), cytosol, rxn35477; also called O-Acetylhomoserine succinate-lyase (adding cysteine); not balanced as written (CPDFORMERROR)
O-Acetyl-L-homoserine + Selenocysteine <=> Acetate + Selenocystathionine
  O-Acetylhomoserine succinate-lyase (adding cysteine), chloroplast, rxn35478; also called O-Acetylhomoserine succinate-lyase (adding cysteine); not balanced as written (CPDFORMERROR); obsolete duplicate of rxn35477
H+ + O-Phospho-L-homoserine + Selenocysteine <=> Phosphate + Selenocystathionine
  O-Phosphorylhomoserine succinate-lyase (adding cysteine), cytosol, rxn35481; also called O-Phosphorylhomoserine succinate-lyase (adding cysteine); not balanced as written (CPDFORMERROR)
H+ + O-Phospho-L-homoserine + Selenocysteine <=> Phosphate + Selenocystathionine
  O-Phosphorylhomoserine succinate-lyase (adding cysteine), chloroplast, rxn35482; also called O-Phosphorylhomoserine succinate-lyase (adding cysteine); not balanced as written (CPDFORMERROR); obsolete duplicate of rxn35481
Pyridoxine phosphate + Selenocysteine <=> Pyridoxal phosphate + L-Alanine + H+ + Selenide
  Selenocysteine reductase, rxn35484
O-Succinyl-L-homoserine + Selenocysteine <=> Succinate + Selenocystathionine
  O-Succinyl-L-homoserine succinate-lyase (adding cysteine), cytosol, rxn35489; also called O-Succinyl-L-homoserine succinate-lyase (adding cysteine); not balanced as written (CPDFORMERROR)
O-Succinyl-L-homoserine + Selenocysteine <=> Succinate + Selenocystathionine
  O-Succinyl-L-homoserine succinate-lyase (adding cysteine), chloroplast, rxn35490; also called O-Succinyl-L-homoserine succinate-lyase (adding cysteine); not balanced as written (CPDFORMERROR); obsolete duplicate of rxn35489
49 H2O + 250 Phosphate + starch n=300 repeat units (80 repeat units amylose, 220 repeat units amylopectin, corresponds to maize starch) <=> 250 Glucose-1-phosphate + 50 alpha-D-Glucose
  degradation of starch300 by phosphorylase, amylase, dextrinase, maltase (chloroplast), 1:5 glc-A:g1p (dark-dep rxn), rxn35507; also called degradation of starch300 by phosphorylase, amylase, dextrinase, maltase, 1:5 glc-A:g1p (dark-dep rxn); not balanced as written (CPDFORMERROR)
49 H2O + 250 Phosphate + starch n=300 repeat units (80 repeat units amylose, 220 repeat units amylopectin, corresponds to maize starch) <=> 250 Glucose-1-phosphate + 50 beta-D-Glucose
  degradation of starch300 by phosphorylase, amylase, dextrinase, maltase (chloroplast), 1:5 glc-B:g1p (dark-dep rxn), rxn35508; also called degradation of starch300 by phosphorylase, amylase, dextrinase, maltase, 1:5 glc-B:g1p (dark-dep rxn); not balanced as written (CPDFORMERROR)
74 H2O + 225 Phosphate + starch n=300 repeat units (80 repeat units amylose, 220 repeat units amylopectin, corresponds to maize starch) <=> 225 Glucose-1-phosphate + 75 alpha-D-Glucose
  degradation of starch300 by phosphorylase, amylase, dextrinase, maltase (chloroplast), 1:3 glc-A:g1p (light-dep rxn), rxn35509; also called degradation of starch300 by phosphorylase, amylase, dextrinase, maltase, 1:3 glc-A:g1p (light-dep rxn); not balanced as written (CPDFORMERROR)
74 H2O + 225 Phosphate + starch n=300 repeat units (80 repeat units amylose, 220 repeat units amylopectin, corresponds to maize starch) <=> 225 Glucose-1-phosphate + 75 beta-D-Glucose
  degradation of starch300 by phosphorylase, amylase, dextrinase, maltase (chloroplast), 1:3 glc-B:g1p (light-dep rxn), rxn35510; also called degradation of starch300 by phosphorylase, amylase, dextrinase, maltase, 1:3 glc-B:g1p (light-dep rxn); not balanced as written (CPDFORMERROR)
H2O + 300 ADPglucose <=> 300 ADP + 300 H+ + starch n=300 repeat units (80 repeat units amylose, 220 repeat units amylopectin, corresponds to maize starch)
  starch synthase (300 glc units) (chloroplast), rxn35511; also called starch synthase (300 glc units); not balanced as written (CPDFORMERROR)
7 Isopentenyldiphosphate + trans,trans,cis-Geranylgeranyl diphosphate <=> 7 PPi + Dehydrodolichol diphosphate
  dehydrodolichol diphosphate synthase, rxn35520; not balanced as written (MI:C:-30/H:-47|CI:1)
2 NADH + Dehydrodolichol diphosphate <=> 2 NAD + Dolichyl diphosphate
  dehydrodolichol diphosphate saturase, rxn35521; not balanced as written (MI:C:55/H:87|CI:1)
Lipoamide + 2-Methyl-1-hydroxybutyl-TPP <=> TPP + S-(2-Methylbutanoyl)-dihydrolipoamide
  3-methyl-2-oxobutanoate dehydrogenase, 2-Methyl-1-hydroxybutyl-ThPP transforming, rxn35550; dG'0 -0.9 +/- 0.5 kcal/mol (eQuilibrator)
Lipoamide + 3-Methyl-1-hydroxybutyl-TPP <=> TPP + S-(3-Methylbutanoyl)-dihydrolipoamide
  3-methyl-2-oxobutanoate dehydrogenase, 3-Methyl-1-hydroxybutyl-ThPP transforming, rxn35552; dG'0 -0.9 +/- 0.5 kcal/mol (eQuilibrator)
(E)-geranyl phosphate => PPi + CPD-4893
  RXN-5103, rxn35568; not balanced as written (MI:O:3/P:1|CI:-1)
(E)-geranyl phosphate => PPi + beta-Ocimene
  RXN-5109, rxn35569; not balanced as written (MI:O:3/P:1|CI:-1)
(E)-geranyl phosphate => PPi + (Z)-beta-ocimene
  RXN-5123, rxn35570; not balanced as written (MI:O:3/P:1|CI:-1)
CPD-84 <=> 2 H+ + 2-Hydroxy-3-keto-5-methylthiopentenyl-1-phosphate
  R82-RXN, rxn39097
(E)-geranyl phosphate => PPi + alpha-Pinene
  RXN-5106, rxn39098; not balanced as written (MI:O:3/P:1|CI:-1)
(E)-geranyl phosphate => PPi + beta-Pinene
  RXN-5107, rxn39099; not balanced as written (MI:O:3/P:1|CI:-1)
(E)-geranyl phosphate => PPi + Terpinolene
  RXN-5108, rxn39100; not balanced as written (MI:O:3/P:1|CI:-1)
(E)-geranyl phosphate => PPi + Myrcene
  RXN-5110, rxn39101; not balanced as written (MI:O:3/P:1|CI:-1)
O2 + 9'-cis-Neoxanthin <=> C25-Allenic-apo-aldehyde + CPD1F-92
  RXN-698, rxn39102
O-Succinyl-L-homoserine + Thioether <=> Succinate + Homocysteine
  R_O4_succinyl_L_homoserine_hydrogen_sulfide_S__3_amino_3_carboxypropyl_transferase;_O_succinyl_L_homoserine_succinate_lyase__adding_hydrogen_sulfide_, rxn39103; also called R_O4_succinyl_L_homoserine_hydrogen_sulfide_S_3_amino_3_carboxypropyl_transferase;_O_succinyl_L_homoserine_succinate_lyase__adding_hydrogen_sulfide_; not balanced as written (MI:H:1/R:-2|CI:-1)